Activation, PTGS-2 (Prostaglandin-endoperoxide synthase 2)
Key event 1370, AOP-Wiki

Level of organisation: Molecular
Downstream events: Decrease, leukocyte adherence; Increase, angiogenesis

Part of:
- Gastric ulcer formation (AOP 217, as key event)